OptFlux repository model iTZ479: Glycine and Serine Metabolism
Organism: Thermotoga maritima MSB8
5 reactions and 5 genes.

1. glycine hydroxymethyltransferase, reversible (GHMT2r), EC 2.1.2.1
   L-Serine + 5,6,7,8-Tetrahydrofolate <-> Glycine + H2O + 5,10-Methylenetetrahydrofolate  (cytoplasm)
   Genes: TM_0720

2. Threonine Aldolase (THRAr)
   L-Threonine <-> Acetaldehyde + Glycine  (cytoplasm)
   Genes: TM_1744

3. phosphoglycerate dehydrogenase (PGCD), EC 1.1.1.95
   3-Phospho-D-glycerate + NAD+ -> 3-Phosphohydroxypyruvate + H+ + NADH  (cytoplasm)
   Genes: TM_0327

4. L-serine deaminase (rev) (SERD_Lr)
   L-Serine <-> Ammonium + Pyruvate  (cytoplasm)
   Genes: TM_0356

5. serine-pyruvate aminotransferase (SPTc), EC 2.6.1.51
   Pyruvate + L-Serine <-> L-Alanine + Hydroxypyruvate  (cytoplasm)
   Genes: TM_1400

Genes: TM_0720, TM_0327, TM_0356, TM_1400, TM_1744